Interleukin-13 Inhibits Lipopolysaccharide-Induced BPIFA1 Expression in Nasal Epithelial Cells
Interleukin-13 Inhibits Lipopolysaccharide-Induced BPIFA1 Expression in Nasal Epithelial Cells. Yung-An Tsou, et al. PLoS One. 2015;10(12):e0143484. PMC4672888, F8

(A) The bacterial cell wall component LPS upregulates BPIFA1 expression through the JNK/c-Jun signaling pathway, followed by AP-1 activation. (B) IL-13, a TH2-skewed cytokine, suppresses LPS-induced BPIFA1 expression in nasal epithelial cells from patients with eosinophilic CRSwNP.

Automatic matches of the figure's words to Homo sapiens gene names (unchecked): MAPK10, FOS, FOSB, MAPK8, JUN, FOSL1, IRF6, JUNB, JUND, BPIFA1, FOSL2, MAPK9
